Organism: Homo sapiens

Steps in order:

1. Recruitment of LIG3:XRCC1 complex to the site of repair by POLB
Reaction: POLB:SSB-gap-dsDNA + LIG3:XRCC1 -> LIG3:XRCC1:POLB:SSB-gap-dsDNA
Takes place in: nucleoplasm
After abasic (AP) residue (5'dRP) is excised by POLB, which is accompanied by dissociation of APEX1 from the DNA, POLB recruits XRCC1:LIG3 complex, consisting of DNA repair protein XRCC1 and DNA ligase 3, to the DNA containing a single nucleotide gap (Nazarkina et al. 2007). The N-terminus of XRCC1 interacts with POLB, while the C-terminus of XRCC1 interacts with LIG3 (Kubota et al. 1996).
Where:
  POLB:SSB-gap-dsDNA = complex of SSB-gap-dsDNA, POLB
  LIG3:XRCC1 = complex of XRCC1, LIG3
  LIG3:XRCC1:POLB:SSB-gap-dsDNA = complex of POLB:SSB-gap-dsDNA, LIG3:XRCC1
References, PMID: 17118717, 8978692
Follows, from another pathway: Excision of the abasic sugar phosphate (5'dRP) residue at the single strand break
Next: step 2

2. Resynthesis of excised residue by POLB
Reaction: dNTP + LIG3:XRCC1:POLB:SSB-gap-dsDNA -> PPi + LIG3:XRCC1:POLB:SSB-dsDNA
Takes place in: nucleoplasm
Catalyst: LIG3:XRCC1:POLB:SSB-gap-dsDNA, DNA-directed DNA polymerase activity (active unit: POLB) (EC 2.7.7.7)
POLB (DNA polymerase beta) mediates DNA synthesis that fills the gap left after excision of the abasic sugar-phosphate residue, using the undamaged strand as a template (Kubota et al. 1996).
Where:
  dNTP = 2'-deoxyribonucleoside triphosphate
  LIG3:XRCC1:POLB:SSB-dsDNA = complex of POLB, SSB-dsDNA, LIG3:XRCC1
References, PMID: 8978692
Next: step 3

3. LIG3-mediated DNA ligation via the single-nucleotide replacement pathway
Reaction: LIG3:XRCC1:POLB:SSB-dsDNA -> LIG3:XRCC1:POLB:dsDNA
Takes place in: nucleoplasm
Catalyst: LIG3:XRCC1:POLB:SSB-dsDNA, DNA ligase activity (active unit: LIG3) (EC 6.5.1)
After POLB (DNA polymerase beta) fills a single nucleotide gap created by the APEX1 and POLB-mediated excision of the apurinic/apyrimidinic (AP) site in the damaged DNA strand, LIG3 (DNA ligase 3), recruited to POLB-bound AP site by XRCC1, ligates the two DNA strand fragments, thus completing the base excision repair (Kubota et al. 1996).
Where:
  LIG3:XRCC1:POLB:dsDNA = complex of POLB, LIG3:XRCC1, Double Strand DNA
References, PMID: 8978692
Next: step 4

4. Dissociation of LIG3:XRCC1 complex from the BER site
Reaction: LIG3:XRCC1:POLB:dsDNA -> POLB + LIG3:XRCC1 + Double Strand DNA
Takes place in: nucleoplasm
After the base excision repair is completed, the complex of XRCC1 with LIG3 (DNA ligase 3), and POLB (DNA polymerase beta) dissociate from the repaired DNA (Kubota et al. 1997).
References, PMID: 8978692

Genes (sub-pathways included) (4): APEX1, LIG3, POLB, XRCC1

Name of the pathway: Resolution of AP sites via the single-nucleotide replacement pathway
Reactome R-HSA-110381; GO: base-excision repair, gap-filling (GO:0006287)

Parent pathway: Resolution of Abasic Sites (AP sites)
Sub-pathways:
- Abasic sugar-phosphate removal via the single-nucleotide replacement pathway

The single nucleotide replacement pathway of base excision repair appears to facilitate the repair of most damaged bases. Following DNA glycosylase mediated cleavage of the damaged base, the endonuclease APEX1 is recruited to the site of damage where it cleaves the 5' side of the abasic (AP) deoxyribose residue. DNA polymerase beta (POLB) then cleaves the 3' side of the AP sugar phosphate, thus excising the AP residue. APEX1 is subsequently released, the XRCC1:LIG3 complex is recruited, and POLB mediates the synthesis of the replacement residue. Following LIG3 mediated ligation of the replaced residue, the XRCC1:LIG3 complex dissociates from DNA (Lindahl and Wood, 1999). An alternative BER pathway is employed when the structure of the terminal sugar phosphate is such that it cannot be cleaved by the AP lyase activity of POLB.
References, PMID: 10583946